Pathway: pentose and glucuronate interconversion
Organism: Saccharophagus degradans (strain 2-40 / ATCC 43961 / DSM 17024)

Class: Carbohydrate metabolism

Member: Mannonate dehydratase, gene uxuA (Sde_1273), UniProt Q21L94, EC 4.2.1.8
  D-mannonate = 2-dehydro-3-deoxy-D-gluconate + H2O [RHEA:20097]
  Cofactors: Fe(2+), Mn(2+)
  Evidence for the pathway: by sequence model
